Curated chemical-gene interactions, Comparative Toxicogenomics Database (part 2 of 2)
Organism: Mus musculus

- the compound inhibits the reaction [[triptolide results in increased detection of oxidative stress] which results in decreased abundance of Glutathione], in Spermatocytes, Cell Line (PMID 38960301)
- the compound inhibits the reaction [[triptolide results in increased detection of oxidative stress] which results in decreased abundance of Glutathione], in Testis (PMID 38960301)
- the compound inhibits the reaction [[triptolide results in increased detection of oxidative stress] which results in increased abundance of 4-hydroxy-2-nonenal], in Spermatocytes (PMID 38960301)
- the compound inhibits the reaction [[triptolide results in increased detection of oxidative stress] which results in increased abundance of Malondialdehyde], in Spermatocytes, Cell Line (PMID 38960301)
- the compound inhibits the reaction [[triptolide results in increased detection of oxidative stress] which results in increased abundance of Malondialdehyde], in Testis (PMID 38960301)
- the compound inhibits the reaction [[Valproic Acid results in increased detection of oxidative stress] which results in decreased abundance of Glutathione], in Liver (PMID 39147356)
- the compound inhibits the reaction [[Valproic Acid results in increased detection of oxidative stress] which results in increased abundance of 4-hydroxy-2-nonenal], in Liver (PMID 39147356)
- the compound inhibits the reaction [[Valproic Acid results in increased detection of oxidative stress] which results in increased abundance of Malondialdehyde], in Liver (PMID 39147356)
- the compound inhibits the reaction [Benzene affects erythrocyte homeostasis], in Bone Marrow (PMID 35661779)
- the compound inhibits the reaction [butylbenzyl phthalate results in decreased establishment of Sertoli cell barrier], in Sertoli Cells, Cells, Cultured (PMID 39921026)
- the compound inhibits the reaction [Cisplatin affects estrous cycle], in Genitalia, Female (PMID 38056807)
- the compound inhibits the reaction [Ethanol affects feeding behavior] (PMID 34864093)
- the compound inhibits the reaction [Acetaminophen results in increased ferroptosis], in Liver, Hepatocytes, Cells, Cultured (PMID 34401974)
- the compound inhibits the reaction [Acetaminophen results in increased ferroptosis], in Hepatocytes, Cell Line, Tumor (PMID 34401974)
- the compound inhibits the reaction [Acrolein results in increased ferroptosis], in Insulin-Secreting Cells, Cell Line (PMID 34813903)
- the compound affects glutathione metabolic process, in RAW 264.7 Cells, Macrophages (PMID 37075931)
- [the compound affects glutathione metabolic process] which results in increased abundance of Glutathione, in RAW 264.7 Cells, Macrophages (PMID 37075931)
- the compound inhibits the reaction [[1-Methyl-4-phenyl-1,2,3,6-tetrahydropyridine affects glutathione metabolic process] which results in decreased abundance of Glutathione], in Brain (PMID 36435477)
- the compound inhibits the reaction [[1-Methyl-4-phenylpyridinium affects glutathione metabolic process] which results in decreased abundance of Glutathione], in Dopaminergic Neurons, Cell Line (PMID 36435477)
- the compound inhibits the reaction [[7,8-Dihydro-7,8-dihydroxybenzo(a)pyrene 9,10-oxide affects glutathione metabolic process] which results in decreased abundance of Glutathione], in Neurons, Cell Line, Transformed (PMID 39826883)
- the compound inhibits the reaction [[Acrolein affects glutathione metabolic process] which results in decreased abundance of Glutathione], in Insulin-Secreting Cells, Cell Line (PMID 34813903)
- the compound inhibits the reaction [[Benzene affects glutathione metabolic process] which results in decreased abundance of Glutathione], in Bone Marrow (PMID 35661779)
- the compound inhibits the reaction [[Cisplatin affects glutathione metabolic process] which results in decreased abundance of Glutathione], in Organ of Corti, Hair Cells, Auditory, Outer, Cell Line (PMID 34302894)
- the compound inhibits the reaction [[Cisplatin affects glutathione metabolic process] which results in decreased abundance of Glutathione], in Kidney (PMID 34785303)
- the compound inhibits the reaction [[Doxorubicin affects glutathione metabolic process] which results in decreased abundance of Glutathione], in Heart (PMID 38573338)
- the compound inhibits the reaction [[Matrines affects glutathione metabolic process] which results in decreased abundance of Glutathione], in Liver (PMID 37716422)
- the compound inhibits the reaction [[Sevoflurane affects glutathione metabolic process] which results in decreased abundance of Glutathione], in Hippocampus, Neurons, Cell Line, Transformed (PMID 39182851)
- the compound inhibits the reaction [[sodium aescinate affects glutathione metabolic process] which results in decreased abundance of Glutathione], in Kidney (PMID 38364601)
- Silicon Dioxide inhibits the reaction [[the compound affects glutathione metabolic process] which results in increased abundance of Glutathione], in RAW 264.7 Cells, Macrophages (PMID 37075931)
- the compound inhibits the reaction [7,8-Dihydro-7,8-dihydroxybenzo(a)pyrene 9,10-oxide results in decreased glutathione peroxidase activity], in Neurons, Cell Line, Transformed (PMID 39826883)
- the compound inhibits the reaction [Benzene affects hematopoietic stem cell differentiation], in Bone Marrow, Granulocytes (PMID 35661779)
- the compound inhibits the reaction [Benzene affects hemopoiesis], in Leukocytes (PMID 35661779)
- the compound inhibits the reaction [Benzene affects homeostasis of number of cells], in Bone Marrow, Granulocytes (PMID 35661779)
- the compound inhibits the reaction [Acetaminophen results in increased intracellular sequestering of iron ion], in Hepatocytes, Cell Line, Tumor, Cytoplasm (PMID 34401974)
- the compound inhibits the reaction [Acetaminophen results in increased intracellular sequestering of iron ion], in Hepatocytes, Cell Line, Tumor, Mitochondria (PMID 34401974)
- the compound inhibits the reaction [[1-Methyl-4-phenylpyridinium affects iron import into cell] which results in increased import of Iron], in Dopaminergic Neurons, Cell Line (PMID 36435477)
- the compound inhibits the reaction [Butylated Hydroxyanisole results in increased iron import into cell], in Brain, Endothelial Cells, Cell Line, Tumor (PMID 38657941)
- the compound inhibits the reaction [mono-(2-ethylhexyl)phthalate results in increased iron import into cell], in Testis, Leydig Cells, Sertoli Cells, Cell Line (PMID 38050670)
- the compound inhibits the reaction [Cisplatin affects iron ion homeostasis], in Organ of Corti, Hair Cells, Auditory, Outer, Cell Line, Intracellular Space (PMID 34302894)
- the compound inhibits the reaction [[Cisplatin affects iron ion homeostasis] which results in increased abundance of Iron], in Ovary (PMID 38056807)
- the compound inhibits the reaction [[Ethanol affects iron ion homeostasis] which results in increased abundance of Iron], in Serum (PMID 34864093)
- the compound inhibits the reaction [[Ethanol affects iron ion homeostasis] which results in increased abundance of Iron], in Heart Atria (PMID 34864093)
- the compound inhibits the reaction [[Valproic Acid affects iron ion homeostasis] which results in increased abundance of Iron], in Liver (PMID 39147356)
- the compound inhibits the reaction [[Acrolein affects lipid catabolic process] which results in increased abundance of Malondialdehyde], in Insulin-Secreting Cells, Cell Line (PMID 34813903)
- the compound inhibits the reaction [[Benzene affects lipid catabolic process] which results in increased abundance of Lipid Peroxides], in Bone Marrow, Hematopoietic Stem Cells (PMID 35661779)
- the compound inhibits the reaction [[Busulfan affects lipid catabolic process] which results in increased abundance of Malondialdehyde], in Testis (PMID 32416107)
- the compound inhibits the reaction [[Cisplatin affects lipid catabolic process] which results in increased abundance of Malondialdehyde], in Organ of Corti, Hair Cells, Auditory, Outer, Cell Line, Intracellular Space (PMID 34302894)
- the compound inhibits the reaction [[Cisplatin affects lipid catabolic process] which results in increased oxidation of C11-BODIPY(581-591)], in Organ of Corti, Hair Cells, Auditory, Outer, Cell Line, Intracellular Space (PMID 34302894)
- the compound inhibits the reaction [tert-Butylhydroperoxide results in increased lipid catabolic process], in NIH 3T3 Cells (PMID 28975372)
- the compound inhibits the reaction [Valproic Acid results in increased lipid droplet formation], in Liver (PMID 39147356)
- [the compound analog affects response to paracetamol] which results in decreased lipid metabolic process, in Hepatocytes, Cell Line, Tumor (PMID 34401974)
- [[the compound analog affects response to paracetamol] which results in decreased lipid metabolic process] which results in decreased abundance of Malondialdehyde, in Hepatocytes, Cell Line, Tumor (PMID 34401974)
- the compound inhibits the reaction [Acetaminophen results in increased lipid metabolic process], in Hepatocytes, Cell Line, Tumor (PMID 34401974)
- the compound inhibits the reaction [[Acetaminophen results in increased lipid metabolic process] which results in increased abundance of Lipid Peroxides], in Hepatocytes, Cell Line, Tumor (PMID 34401974)
- the compound inhibits the reaction [[1-Methyl-4-phenyl-1,2,3,6-tetrahydropyridine results in increased lipid oxidation] which results in increased abundance of Malondialdehyde], in Brain (PMID 36435477)
- the compound inhibits the reaction [[1-Methyl-4-phenylpyridinium results in increased lipid oxidation] which results in increased abundance of Malondialdehyde], in Dopaminergic Neurons, Cell Line (PMID 36435477)
- the compound inhibits the reaction [[7,8-Dihydro-7,8-dihydroxybenzo(a)pyrene 9,10-oxide results in increased lipid oxidation] which results in increased abundance of Malondialdehyde], in Neurons, Cell Line, Transformed (PMID 39826883)
- the compound inhibits the reaction [[Cisplatin results in increased lipid oxidation] which results in increased abundance of 4-hydroxy-2-nonenal], in Ovary (PMID 38056807)
- the compound inhibits the reaction [[Doxorubicin results in increased lipid oxidation] which results in increased abundance of Malondialdehyde], in Heart (PMID 38573338)
- the compound inhibits the reaction [Matrines results in increased lipid oxidation], in Liver (PMID 37716422)
- the compound inhibits the reaction [[monobutyl phthalate results in increased lipid oxidation] which results in increased abundance of Malondialdehyde], in Leydig Cells, Cell Line (PMID 37121744)
- the compound inhibits the reaction [[Sevoflurane results in increased lipid oxidation] which results in increased abundance of Malondialdehyde], in Hippocampus, Neurons, Cell Line, Transformed (PMID 39182851)
- the compound inhibits the reaction [triptolide results in increased lipid oxidation], in Spermatocytes, Cell Line (PMID 38960301)
- the compound inhibits the reaction [1-Methyl-4-phenyl-1,2,3,6-tetrahydropyridine results in decreased locomotion involved in locomotory behavior] (PMID 36435477)
- the compound inhibits the reaction [[Busulfan affects membrane lipid catabolic process] which results in increased abundance of Malondialdehyde], in Testis, Cell Line (PMID 38220133)
- the compound inhibits the reaction [[Cisplatin results in increased membrane lipid catabolic process] which results in increased abundance of Malondialdehyde], in Ovary (PMID 38056807)
- the compound inhibits the reaction [sodium aescinate results in increased membrane lipid catabolic process], in Kidney (PMID 38364601)
- the compound inhibits the reaction [Benzene results in increased mitochondrial depolarization], in Bone Marrow, Hematopoietic Stem Cells, Mitochondria (PMID 35661779)
- the compound inhibits the reaction [7,8-Dihydro-7,8-dihydroxybenzo(a)pyrene 9,10-oxide results in decreased mitochondrion organization], in Neurons, Cell Line, Transformed, Mitochondria (PMID 39826883)
- the compound inhibits the reaction [Acrolein results in decreased mitochondrion organization], in Insulin-Secreting Cells, Cell Line, Mitochondria (PMID 34813903)
- the compound inhibits the reaction [Benzene affects mitochondrion organization], in Bone Marrow Cells (PMID 35661779)
- the compound inhibits the reaction [[Busulfan affects NADP biosynthetic process] which affects the abundance of NADP], in Testis (PMID 32416107)
- the compound inhibits the reaction [tert-Butylhydroperoxide results in increased necrotic cell death], in NIH 3T3 Cells (PMID 28975372)
- the compound inhibits the reaction [Acetaminophen results in increased negative regulation of cell population proliferation], in Liver, Hepatocytes, Cells, Cultured (PMID 34401974)
- the compound inhibits the reaction [sodium aescinate results in increased negative regulation of glutathione peroxidase activity], in Kidney (PMID 38364601)
- the compound inhibits the reaction [Acetaminophen results in increased negative regulation of mitochondrial membrane potential], in Hepatocytes, Cell Line, Tumor, Mitochondria (PMID 34401974)
- the compound inhibits the reaction [1-Methyl-4-phenyl-1,2,3,6-tetrahydropyridine results in increased neuron apoptotic process], in Brain, Neurons (PMID 36435477)
- the compound inhibits the reaction [[[Antimony Potassium Tartrate results in increased abundance of Antimony] which results in increased neuron death] which results in increased expression of RBFOX3 protein], in Hippocampus (PMID 39954839)
- the compound inhibits the reaction [Cisplatin results in increased positive regulation of apoptotic process], in Ovary (PMID 38056807)
- the compound inhibits the reaction [Butylated Hydroxyanisole results in increased positive regulation of cell death], in Brain, Endothelial Cells, Cell Line, Tumor (PMID 38657941)
- the compound inhibits the reaction [[Air Pollutants results in increased abundance of Particulate Matter] which results in increased positive regulation of ferroptosis], in Neural Stem Cells, Cell Line, Tumor (PMID 35608139)
- the compound inhibits the reaction [mono-(2-ethylhexyl)phthalate results in increased positive regulation of ferroptosis], in Leydig Cells, Cells, Cultured (PMID 34863575)
- the compound inhibits the reaction [mono-(2-ethylhexyl)phthalate results in increased positive regulation of ferroptosis], in Sertoli Cells, Cells, Cultured (PMID 34863575)
- the compound inhibits the reaction [mono-(2-ethylhexyl)phthalate results in increased positive regulation of ferroptosis], in Testis, Leydig Cells, Sertoli Cells, Cell Line (PMID 38050670)
- the compound inhibits the reaction [Diethylhexyl Phthalate results in increased positive regulation of inflammatory response], in Liver (PMID 36438553)
- the compound inhibits the reaction [Butylated Hydroxyanisole results in increased positive regulation of lipid catabolic process], in Brain, Endothelial Cells, Cell Line, Tumor (PMID 38657941)
- the compound inhibits the reaction [Diethylhexyl Phthalate results in increased positive regulation of lipid catabolic process], in Liver (PMID 36438553)
- the compound inhibits the reaction [mono-(2-ethylhexyl)phthalate results in increased positive regulation of lipid catabolic process], in Testis, Leydig Cells, Sertoli Cells, Cell Line (PMID 38050670)
- the compound inhibits the reaction [Acetaminophen results in increased positive regulation of reactive oxygen species biosynthetic process], in Hepatocytes, Cell Line, Tumor, Cytoplasm (PMID 34401974)
- the compound inhibits the reaction [Acetaminophen results in increased positive regulation of reactive oxygen species biosynthetic process], in Hepatocytes, Cell Line, Tumor, Mitochondria (PMID 34401974)
- the compound inhibits the reaction [Antimony results in increased positive regulation of reactive oxygen species biosynthetic process], in Kidney (PMID 38097005)
- the compound inhibits the reaction [[mono-(2-ethylhexyl)phthalate results in increased positive regulation of reactive oxygen species biosynthetic process] which results in increased abundance of Reactive Oxygen Species], in Leydig Cells, Cells, Cultured (PMID 34863575)
- the compound inhibits the reaction [[mono-(2-ethylhexyl)phthalate results in increased positive regulation of reactive oxygen species biosynthetic process] which results in increased abundance of Reactive Oxygen Species], in Sertoli Cells, Cells, Cultured (PMID 34863575)
- the compound inhibits the reaction [tert-Butylhydroperoxide results in increased reactive oxygen species biosynthetic process], in NIH 3T3 Cells (PMID 28975372)
- the compound inhibits the reaction [[Acrolein affects reactive oxygen species metabolic process] which results in increased abundance of Reactive Oxygen Species], in Insulin-Secreting Cells, Cell Line (PMID 34813903)
- the compound inhibits the reaction [[Busulfan affects reactive oxygen species metabolic process] which results in increased abundance of Reactive Oxygen Species], in Testis (PMID 32416107)
- the compound inhibits the reaction [[Busulfan affects reactive oxygen species metabolic process] which results in increased abundance of Reactive Oxygen Species], in Testis, Cell Line (PMID 38220133)
- the compound inhibits the reaction [[Cisplatin affects reactive oxygen species metabolic process] which results in increased abundance of Reactive Oxygen Species], in Organ of Corti, Hair Cells, Auditory, Outer, Cell Line, Intracellular Space (PMID 34302894)
- the compound inhibits the reaction [[Ethanol affects reactive oxygen species metabolic process] which results in increased abundance of Reactive Oxygen Species], in Heart Atria (PMID 34864093)
- the compound inhibits the reaction [[Matrines affects reactive oxygen species metabolic process] which results in increased abundance of Reactive Oxygen Species], in Fetus, Hepatocytes, Cell Line, Intracellular Space (PMID 37716422)
- the compound inhibits the reaction [[Sevoflurane results in increased reactive oxygen species metabolic process] which results in increased abundance of Reactive Oxygen Species], in Hippocampus, Neurons, Cell Line, Transformed (PMID 39182851)
- the compound affects response to paracetamol, in Hepatocytes, Cell Line, Tumor (PMID 34401974)
- [the compound affects response to paracetamol] which results in increased abundance of Aconitic Acid, in Hepatocytes, Cell Line, Tumor (PMID 34401974)
- [the compound affects response to paracetamol] which results in increased abundance of Citric Acid, in Hepatocytes, Cell Line, Tumor (PMID 34401974)
- [the compound affects response to paracetamol] which results in increased abundance of isocitric acid, in Hepatocytes, Cell Line, Tumor (PMID 34401974)
- [the compound affects response to paracetamol] which results in increased abundance of maleic acid, in Hepatocytes, Cell Line, Tumor (PMID 34401974)
- [the compound affects response to paracetamol] which results in increased abundance of Succinic Acid, in Hepatocytes, Cell Line, Tumor (PMID 34401974)
- the compound analog affects response to paracetamol, in Liver (PMID 34401974)
- the compound analog affects response to paracetamol, in Hepatocytes, Cell Line, Tumor (PMID 34401974)
- [the compound analog affects response to paracetamol] which results in increased abundance of Adenosine Triphosphate, in Liver (PMID 34401974)
- [the compound analog affects response to paracetamol] which results in increased abundance of Cardiolipins, in Liver (PMID 34401974)
- [the compound analog affects response to paracetamol] which results in increased abundance of Ceramides, in Liver (PMID 34401974)
- [the compound analog affects response to paracetamol] which results in increased expression of SMPD1 mRNA, in Hepatocytes, Cell Line, Tumor (PMID 34401974)
- [the compound analog affects response to paracetamol] which results in increased expression of TAZ mRNA, in Hepatocytes, Cell Line, Tumor (PMID 34401974)
- the compound inhibits the reaction [Busulfan affects spermatogenesis], in Testis (PMID 32416107)
- the compound inhibits the reaction [triptolide results in decreased spermatogenesis], in Seminiferous Tubules (PMID 38960301)
- the compound inhibits the reaction [Busulfan results in decreased sperm motility], in Testis (PMID 32416107)
- the compound results in increased tricarboxylic acid cycle, in Hepatocytes, Cell Line, Tumor (PMID 34401974)
- [the compound results in increased tricarboxylic acid cycle] which results in increased abundance of fumaric acid, in Hepatocytes, Cell Line, Tumor (PMID 34401974)
- the compound inhibits the reaction [[Valproic Acid affects triglyceride metabolic process] which results in increased abundance of Triglycerides], in Liver (PMID 39147356)

Compound: ferrostatin-1 (MeSH C573944)
